An enzyme class
Reactions measured:
- Acyl-CoA + Sphingosine <-> Coenzyme A + N-Acylsphingosine
- Acyl-CoA + Sphingosyl-phosphocholine <-> Coenzyme A + Sphingomyelin
- Acyl-CoA + Sphinganine <-> Coenzyme A + Dihydroceramide
- Stearoyl-CoA + D-Sphingosine <-> Coenzyme A + N-Stearoyl-D-sphingosine
- Palmitoyl-CoA + D-Sphingosine <-> Coenzyme A + N-Palmitoyl-D-sphingosine
- Oleoyl-CoA + D-Sphingosine <-> Coenzyme A + N-Oleoyl-D-sphingosine
- Lauroyl-CoA + D-Sphingosine <-> Coenzyme A + N-Lauroyl-D-sphingosine
- Behenoyl-CoA + D-Sphingosine <-> Coenzyme A + N-Behenoyl-D-sphingosine
- Hexanoyl-CoA + D-Sphingosine <-> Coenzyme A + N-Hexanoyl-D-erythro-sphingosine
- Stearoyl-CoA + D-Sphinganine <-> Coenzyme A + N-Stearoyl-D-sphinganine

EC 2.3.1.24, sphingosine N-acyltransferase (SABIO-RK enzyme)
Other names: acyl-CoA:sphingosine N-acyltransferase; ceramide synthetase; sphingosine acyltransferase
Class: Transferases > Acyltransferases > Acyltransferases